Possible Homo sapiens genes, matched automatically to the figure's text: VNN1, SIRT1, GAPDH, FOXO1

Caption: Schematic diagram illustrating the mechanisms through which VNN1 in PC cells induces β-cell dedifferentiation by inhibiting the AMPK/GAPDH/Sirt1/FoxO1 signaling pathway. (A) PC cell membrane acquires VNN1 by endocytosis and forms a small vesicle. (B) The multivesicular body fuses with the PC cell membrane and releases VNN1-containing Exos. (C) VNN1 is transferred into β-cells by PC-Exos and inhibits the phosphorylation of AMPK. (D) The phosphorylation of cytoplasmic GAPDH is inhibited by inactivated AMPK. (E) GAPDH is prevented from redistributing into the nucleus and interacting with Sirt1; hence, Sirt1 activity is inhibited. (F) Sirt1 is prevented from binding with FoxO1. (G) FoxO1 cannot be deacetylated. (H) β-cell dedifferentiation is initiated thereof. PC, pancreatic cancer; VNN1, Vanin-1; AMPK, AMP-activated protein kinase; FoxO1, Forkhead box protein O1; Sirt1, sirtuin 1.
Paper: VNN1 overexpression in pancreatic cancer cells inhibits paraneoplastic islet function by increasing oxidative stress and inducing β‑cell dedifferentiation. Wenjie Qin, et al. Oncol Rep. 2023 Jun;49(6). PMC10173380, F7
Pathway figure: Schematic diagram illustrating the mechanisms through which VNN1 in PC cells induces Beta-cell dedifferentiation by inhibiting the AMPK/GAPDH/Sirt1/FoxO1 signaling pathway
